EC 3.5.3.23: N-succinylarginine dihydrolase (BRENDA)
Reaction: N2-succinyl-L-arginine + 2 H2O = N2-succinyl-L-ornithine + 2 NH3 + CO2
Class: Hydrolases > Acting on carbon-nitrogen bonds, other than peptide bonds > In linear amidines
Synonyms: AruB, AstB, SADH
BRENDA pathways: arginine metabolism
KEGG pathways: Arginine and proline metabolism
MetaCyc pathways: L-arginine degradation II (AST pathway)

Itoh, Y. Cloning and characterization of the aru genes encoding enzymes of the catabolic arginine succinyltransferase pathway in Pseudomonas aeruginosa (1997), J. Bacteriol., 179, 7280-7290.
Organisms: Pseudomonas aeruginosa
Subunits: x * 48874, calculated
Molecular weight: 48874 Da (x * 48874, calculated)
Names used: AruB

Schneider, B.L.; Kiupakis, A.K.; Reitzer, L.J. Arginine catabolism and the arginine succinyltransferase pathway in Escherichia coli (1998), J. Bacteriol., 180, 4278-4286.
Organisms: Escherichia coli
Variants: disruption of astB eliminates succinylarginine dihydrolase activity and prevents arginine utilization but does not impair ornithine catabolism
Names used: AstB

Vander Wauven, C.; Stalon, V. Occurrence of succinyl derivatives in the catabolism of arginine in Pseudomonas cepacia (1985), J. Bacteriol., 164, 882-886.
Organisms: Burkholderia cepacia, Burkholderia cepacia NCTC 10743
Substrates and products: no substrate: L-arginine, N2-acetylarginine, N2-glutamylarginine [Burkholderia cepacia]; N2-succinyl-L-arginine + H2O -> N2-succinyl-L-ornithine + NH3 + CO2 [Burkholderia cepacia]
KM: 1.5 mM for N2-succinyl-L-arginine (pH 7.8) [Burkholderia cepacia]
pH optimum: 7.8 [Burkholderia cepacia]

Shirai, H.; Mizuguchi, K. Prediction of the structure and function of AstA and AstB, the first two enzymes of the arginine succinyltransferase pathway of arginine catabolism (2003), FEBS Lett., 555, 505-510.
Organisms: Escherichia coli
Protein: astB (P76216)
Reaction and mechanism: N2-succinyl-L-arginine + 2 H2O = N2-succinyl-L-ornithine + 2 NH3 + CO2 (mechanism consists of two cycles of hydrolysis and ammonia release, with each cycle utilizing a mechanism similar to that proposed for arginine deiminases)
Subunits: sequence-structure homology study

Tocilj, A.; Schrag, J.D.; Li, Y.; Schneider, B.L.; Reitzer, L.; Matte, A.; Cygler, M. Crystal structure of N-succinylarginine dihydrolase AstB, bound to substrate and product, an enzyme from the arginine catabolic pathway of Escherichia coli (2005), J. Biol. Chem., 280, 15800-15808.
Organisms: Escherichia coli
Protein: astB (P76216)
Reaction and mechanism: N2-succinyl-L-arginine + 2 H2O = N2-succinyl-L-ornithine + 2 NH3 + CO2 (mechanism consists of two cycles of hydrolysis and ammonia release, with each cycle utilizing a mechanism similar to that proposed for arginine deiminases)
Substrates and products: N2-succinyl-L-arginine + H2O -> N2-succinyl-L-ornithine + NH3 + CO2
Specific activity: 0.065 µmol/min/mg (mutant C365S, pH 7.5, 30°C); 5.3 µmol/min/mg (wild-type, pH 7.5, 30°C)
Variants: C365S (about 1% of wild-type activity, crystallization data)
Crystal structure: native enzyme in complex with N2-succinyl-L-ornithine, mutant C365S in complex with N-succinyl-L-arginine
Names used: AstB

Ishibashi, D.; Yamanaka, H.; Mori, T.; Yamaguchi, N.; Yamaguchi, Y.; Nishida, N.; Sakaguchi, S. Antigenic mimicry-mediated anti-prion effects induced by bacterial enzyme succinylarginine dihydrolase in mice (2011), Vaccine, 29, 9321-9328.
Organisms: Escherichia coli
Application: medicine (immunization of mice with recombinant succinylarginine dihydrolase with a peptide sequence similar to an anti-prion epitope, induces anti-PrP auto-Abs with anti-prion activity and significantly retards survival times of the mice subsequently infected with Fukuoka-1 prions)
Names used: SADH